Pathway figure: Reactome pathway knowledgebase 2022
Paper: The reactome pathway knowledgebase 2022. Marc Gillespie, et al. Nucleic Acids Res. 2022 Jan 7;50(D1):D687-D692. PMC8689983, F3
Possible Homo sapiens genes, matched automatically to the figure's text: TP53, HNRNPL, ASPM, GABARAPL2, HIPK2, GABARAP, ZBTB9, ELAVL1

Caption: The IDG portal incorporates new features to help users visualize potential functions of understudied (‘dark’) proteins in the context of Reactome pathways. The screenshot shows some of these features, including level of knowledge of each displayed protein as a drug target (i.e. Tclin, target of drugs with known mechanism of action, Tchem, target of drugs (no mechanism), Tbio, well-characterized protein not known to be targeted by any drug, Tdark, poorly characterized protein not known to be targeted by any drug, http://juniper.health.unm.edu/tcrd/, overlaying pairwise relationships from different resources (e.g. BioGrid, BioPlex and StringDB), and a new network view.
